Pathway figure: A simplified view of siRNA-enhanced DNA-mediated IFN-λ1 signalling pathway
Paper: siRNA enhances DNA-mediated interferon lambda-1 response through crosstalk between RIG-I and IFI16 signalling pathway. Hongyan Sui, et al. Nucleic Acids Res. 2014 Jan 1;42(1):583-598. PMC3874163, F8
Possible Homo sapiens genes, matched automatically to the figure's text: IFI16, MAVS, TBK1, IRF3

Caption: A simplified view of siRNA-enhanced DNA-mediated IFN-λ1 signalling pathway. (A) RIG-I and IFI16 formed a protein complex in the presence of siRNA. (B) IFI16 dissociated with the RIG-I–siRNA–IFI16 complex and bound with invaded DNA or DNA virus. (C) The dissociation of IFI16 initiated the downstream STING-TBK1-IRF3 signalling pathway. RIG-I/MAVS pathway also partially contributed the type III IFN induction pathway, but how MAVS interact with downstream TBK1 or STING remains unclear, where is indicated by a question mark and a dashed line.
